sister chromatid cohesion protein DCC1
KEGG ortholog K11271
Symbol: DSCC1, DCC1

[Functional classification]
- KEGG Orthology (KO) > Brite Hierarchies > Protein families: genetic information processing > Chromosome and associated proteins
- Chromosome and associated proteins > Eukaryotic type > Sister chromatid cohesion proteins > CTF18-RFC complex

[Genes in model organisms]
- Homo sapiens (human): DSCC1
- Mus musculus (house mouse): Dscc1
- Drosophila melanogaster (fruit fly): CG11788
- Caenorhabditis elegans (nematode): dscc-1
- Saccharomyces cerevisiae (budding yeast): DCC1
- Arabidopsis thaliana (thale cress): AT2G44580
- Rattus norvegicus (rat): Dscc1
- Danio rerio (zebrafish): dscc1
- Schizosaccharomyces pombe (fission yeast): dcc1
- Oryza sativa japonica (Japanese rice): 4337640

[References]
- Bylund GO and Burgers PM. Replication protein A-directed unloading of PCNA by the Ctf18 cohesion establishment complex. Mol Cell Biol 25:5445-55 (2005) PMID:15964801
